Organism: Homo sapiens

Regulation collected from pathway and interaction resources:
AHR (Aryl hydrocarbon receptor) induces transcription of [this gene product] [ExTRI, NTNU.Curated; PMID 16919260]
AR (Androgen receptor) induces transcription of [this gene product] [ExTRI, NTNU.Curated; PMID 16020662]
Binding partners, no direction known: GUCY1B1 [HINT, IntAct; PMID 1683630, 23505436, 24669844, 31514202, 33961781, 34535643, 36972843]

Intercellular roles and location: intracellular

Target: GUCY1A1
Identifier: Q02108
Protein name: Guanylate cyclase soluble subunit alpha-1